# RIC1-RGP1 guanyl-nucleotide exchange factor complex
Type: complex
Organism: Homo sapiens
Identifier: SIGNOR-C737
Members: RIC1, RGP1

Curated causal relations that act on it:
1. RAB33B (Ras-related protein Rab-33B) up-regulates the activity of RIC1-RGP1 guanyl-nucleotide exchange factor complex (complex) by binding.
  Evidence (PMID 23091056; Homo sapiens): Ric1-Rgp1 complex is a guanine nucleotide exchange factor for the late Golgi Rab6A GTPase and an effector of the medial Golgi Rab33B GTPase. In addition, we have shown that Ric1 and Rgp1 can each bind Rab6A-GDP independently; at least Ric1 can also bind Rab33B-GTP directly, to form a possible Rab cascade at the Golgi. Binding of Rab33B did not compete with binding for Rab6A, consistent with the proteins occupying a distinct binding site on Ric1 protein. Thus, we have identified four distinct domains in Ric1: an N-terminal, putative β propeller followed by independent binding sites for Rgp1, Rab6A-GDP, and Rab33B-GTP
2. RGP1 (RAB6A-GEF complex partner protein 2) is a component of RIC1-RGP1 guanyl-nucleotide exchange factor complex (complex).
  Evidence (PMID 23091056; Homo sapiens): Ric1-Rgp1 complex is a guanine nucleotide exchange factor for the late Golgi Rab6A GTPase and an effector of the medial Golgi Rab33B GTPase
3. RIC1 (Guanine nucleotide exchange factor subunit RIC1) is a component of RIC1-RGP1 guanyl-nucleotide exchange factor complex (complex).
  Evidence (PMID 23091056; Homo sapiens): Ric1-Rgp1 complex is a guanine nucleotide exchange factor for the late Golgi Rab6A GTPase and an effector of the medial Golgi Rab33B GTPase